(Z)-4-(2-Hydroxy-5-sulfonatophenyl)-2-oxo-3-butenoate (cpd14917) in ModelSEED biochemistry

formula C10H6O7S, charge -2, mass 270.0; SMILES O=C([O-])C(=O)/C=C\c1cc(S(=O)(=O)[O-])ccc1O; InChIKey ZRICKMGOUHGYSD-IWQZZHSRSA-L

KEGG C16198

Formed in:
- O2 + 1,2-Dihydroxynaphthalene-6-sulfonate => H+ + (Z)-4-(2-Hydroxy-5-sulfonatophenyl)-2-oxo-3-butenoate (rxn07498, EC 1.13.11.-)
Consumed in:
- H2O + (Z)-4-(2-Hydroxy-5-sulfonatophenyl)-2-oxo-3-butenoate => Pyruvate + 5-Sulfosalicylate (rxn07499)
- 2 H2O + (Z)-4-(2-Hydroxy-5-sulfonatophenyl)-2-oxo-3-butenoate => Pyruvate + 3 H+ + 5-Sulfosalicylate (rxn15698)